# Rectal Neoplasms
Organism: Homo sapiens
Source: DisGeNet, disease

Members (7):
APC, CDKN1B, EGFR, MCC, MUC2, NRAS, TYMS